CACHD1 (Homo sapiens): relations recorded in Comparative Toxicogenomics Database
Gene-to-gene relations here were derived automatically, often by joining two papers through a shared chemical. They need not mean that one gene acts on the other.

CACHD1 has its expression controlled by EGF [PMID 24758408]; NOG [PMID 27188386].
CACHD1 has its state changed by ABCB1 [PMID 25728017, 28903495]; ALAD [PMID 16341691, 19515364, 20510440, 28903495, 30025905, 30081045]; ALDH2 [PMID 28212632, 28903495]; BACH1 [PMID 28903495, 36096218]; GCLM [PMID 25728017, 28903495]; GSTT1 [PMID 25728017, 28903495]; HECTD4 [PMID 28212632, 28903495]; MT2A [PMID 22005883, 28903495]; MYL2 [PMID 28212632, 28903495]; SLC11A2 [PMID 25483413, 28903495]; SLC4A7 [PMID 17687451, 28903495]; STIM1 [PMID 24953315, 28903495]; TRPC1 [PMID 24953315, 28903495]; VDR [PMID 19515364, 20692022, 23433214, 28903495].
CACHD1 is affected by 17beta-estradiol [PMID 24758408]; CGP 52608 [PMID 28238834]; Copper [PMID 20971185]; S-(1,2-dichlorovinyl)-L-cysteine [PMID 35811015]; aflatoxin B1 [PMID 30157460]; aristolochic acid A [PMID 33212167]; arsenite(3-) [PMID 23974009]; benzo[a]pyrene [PMID 27901495]; benzo[e]pyrene [PMID 30157460]; bis(2-ethylhexyl) phthalate [PMID 31163220]; bisphenol A [PMID 31601247]; carbamazepine [PMID 25979313]; cisplatin [PMID 27392435]; cyclosporin A [PMID 20106945, 27989131]; dorsomorphin [PMID 27188386]; doxorubicin [PMID 29803840]; fulvestrant [PMID 31601247]; lead(0) [PMID 28903495]; lipopolysaccharide [PMID 35811015]; mercury dibromide [PMID 26272509, 27188386]; methapyrilene [PMID 30157460]; methylmercury chloride [PMID 28001369]; nickel sulfate [PMID 22714537]; p-chloromercuribenzoic acid [PMID 26272509]; paracetamol [PMID 26690555].
CACHD1 is affected by rotenone [PMID 29955902]; sodium arsenite [PMID 22714537]; titanium dioxide [PMID 34973136]; trichostatin A [PMID 24935251, 26272509, 27188386]; urethane [PMID 28818685]; valproic acid [PMID 23179753, 24383497, 26272509, 27188386, 28001369, 29154799].
CACHD1 is in a complex with RORA.